MNXR162341: Transport of ProGluLys, Extracellular

Reaction: PMF [side 1] + Prolyl-Glutamatsyl-Lysine [side 1] = PMF [side 2] + Prolyl-Glutamatsyl-Lysine [side 2]
Mass and charge balanced. Transport between compartments.
Compounds:
- PMF (MNXM01; mnx:PMF), H, charge 1, SMILES [H+]
- Prolyl-Glutamatsyl-Lysine (MNXM744855; biggM:proglulys), C16H28N4O6, charge 0, SMILES [NH3+]CCCC[C@@H](NC(=O)[C@H](CCC(=O)[O-])NC(=O)C1CCCN1)C(=O)O

The same reaction in each source database:
- BiGG PROGLULYSt (Transport of ProGluLys, Extracellular): H+ [cytosol] + Prolyl-Glutamatsyl-Lysine [cytosol] = H+ [extracellular] + Prolyl-Glutamatsyl-Lysine [extracellular]
- VMH PROGLULYSt: h [extracellular] + Prolyl-Glutamatsyl-Lysine [extracellular] => h [cytosol] + Prolyl-Glutamatsyl-Lysine [cytosol]
